Relations of Homo sapiens BAD in Comparative Toxicogenomics Database, through Pathway Commons
Pathway Commons computed the links between genes from records about chemicals. Many just mean that two genes share a chemical or a treatment in the cited papers.

BAD changes the state of CASP3 [PMID 9765224, 14673001, 15470142, 15936998, 16440330, 16890224 and 1 more].
BAD has its expression controlled by AHR; BNIP3L [PMID 24755393]; CYP2E1 [PMID 16963249]; INS; NGF [PMID 24244623]; ODC1 [PMID 21523861]; PPARA [PMID 19710929]; PTEN [PMID 16438844]; TGFB1 [PMID 22915474]; TNFSF10 [PMID 19643600]; TRPM2 [PMID 27957685].
BAD has its state changed by ABCB1 [PMID 15112361, 18455702]; AKT1 [PMID 9346240, 9381178, 9580112, 9636168, 9651683, 10082559 and 121 more]; CA2 [PMID 21708216]; CXCL2; EGF [PMID 1313189, 7523573, 10200443, 10395296, 11031259, 11777929 and 5 more]; LRP1 [PMID 27262837]; MAPK14; PARP1 [PMID 18239155]; PPM1A; PRKACA [PMID 10230394, 10558990, 10611223, 10926925, 10949026, 10976111 and 136 more]; PTEN [PMID 17359293]; SLC22A1 [PMID 18455702, 24947867]; SLCO1A2 [PMID 18455702, 24947867]; SLCO1B1 [PMID 18455702, 24947867]; SLCO1B3 [PMID 18455702, 24947867]; SLCO2A1 [PMID 18455702, 24947867]; SLCO2B1 [PMID 18455702, 24947867]; SLCO5A1 [PMID 18455702, 24947867].
BAD is affected by (+)-epicatechin-3-O-gallate [PMID 21945981]; 1,8-cineole [PMID 36331666]; 17beta-estradiol [PMID 23373633]; 2,2',4,4'-Tetrabromodiphenyl ether [PMID 25697951, 27589474]; 2,3,7,8-tetrachlorodibenzodioxine [PMID 12167310, 15972635, 17823287, 29704546]; 2-(2-amino-3-methoxyphenyl)chromen-4-one [PMID 15608143, 19747539]; 2-methoxy-17beta-estradiol [PMID 23967052]; 2-naphthylamine [PMID 18247414]; 3,3',5-triiodo-L-thyronine [PMID 16021636]; 3,3'-diindolylmethane [PMID 22290291]; 3,4-methylenedioxymethamphetamine [PMID 20188158, 23820845]; 4-(N-nitrosomethylamino)-1-(3-pyridyl)butan-1-one [PMID 18508827]; 4-hydroxynon-2-enal [PMID 12419474, 24825450]; 9,10-anthraquinone [PMID 26915975]; 9-Methoxycamptothecin [PMID 23369935]; AH23848 [PMID 19407222]; Arsenic Trioxide [PMID 17530438, 18349030, 18387645, 19364129, 23239002, 27430728 and 5 more]; BKM120 [PMID 30316766, 31539632]; Benzo[a]pyrene-7,8-diol [PMID 15698582]; CH-223191 [PMID 29704546]; Clonidine [PMID 28115640]; Copper [PMID 30911355]; Delta(9)-tetrahydrocannabinol [PMID 17583570]; Docetaxel [PMID 17317842]; FR900359 [PMID 37730182].
BAD is affected by FREE Fe [PMID 30626086]; Glyphosate [PMID 30907447]; Gold [PMID 27470402]; Iron [PMID 30626086]; L-ascorbic acid [PMID 29992683]; LY294002 [PMID 12438947, 12970779, 14628071, 17559149, 19596284, 23285096]; Licochalcone A [PMID 30055311]; Mercury [PMID 19937285]; N-(4-aminobutyl)-5-chloronaphthalene-2-sulfonamide [PMID 16935404]; N-acetyl-L-cysteine [PMID 21310227, 22245127]; N-acetylsphingosine [PMID 24420784]; N-methyl-4-phenylpyridinium [PMID 18037221, 24358303, 27957685]; N-methyl-N'-nitro-N-nitrosoguanidine [PMID 17828454]; NORCANTHARIDIN [PMID 21266192]; Nicotine [PMID 18247414]; Obacunone [PMID 25592883]; PD 168393 [PMID 16413505]; PP2 [PMID 17186241]; PX-866 [PMID 20473884]; Resveratrol [PMID 16731767, 22610192, 23262250, 23557933, 24331535, 25436977 and 2 more]; Rosiglitazone [PMID 17639046]; Suillin [PMID 19616521]; Thiotepa [PMID 10822281]; Thyroxine [PMID 31336132, 31883986]; Tiron [PMID 22915474].
BAD is affected by U0126 [PMID 12566304, 17317842, 18508827, 22101421]; Xanthorrhizol [PMID 34664399]; Y-27632 [PMID 20878077]; acetochlor [PMID 25291404]; acetylsalicylic acid [PMID 20457246]; acrolein [PMID 18515264, 19596284, 33421550]; all-trans-retinoic acid [PMID 16411021, 17387344, 20349282]; alvocidib [PMID 12231544]; andrographolide [PMID 35917943]; anthra[1,9-cd]pyrazol-6(2H)-one [PMID 19747539]; aprepitant [PMID 30145367]; arachidonic acid [PMID 30626086]; aristolochic acid A [PMID 33212167]; azadirachtin A [PMID 20429769]; benzo[a]pyrene [PMID 15698582, 18247414]; benzo[a]pyrene diol epoxide I [PMID 15698582]; bis(2-chloroethyl) sulfide [PMID 16935404]; bisphenol A [PMID 21277958, 26363213, 34947998]; butanal [PMID 26079696]; cadmium dichloride [PMID 19426795, 21420465, 23717155, 24291162, 33129824, 33453195]; cadmium sulfide [PMID 27866839]; calciol [PMID 18628207]; cannabidiol [PMID 27932991, 30096889, 31349651]; capsaicin [PMID 19502594]; carnosic acid [PMID 23239002, 28918123].
BAD is affected by chelator [PMID 30911355]; chlorothalonil [PMID 34549778]; chlorpyrifos [PMID 26435000]; cisplatin [PMID 20878077, 21388661]; cordycepin [PMID 21310227]; coumarin [PMID 32578917]; curcumin [PMID 19235267, 27430728]; cyclosporin A [PMID 24244623]; delphinidin [PMID 33955636]; diallyl trisulfide [PMID 27566995]; dibenzoylmethane [PMID 21523861]; dicrotophos [PMID 28302478]; dioscin [PMID 33359023]; dioxygen [PMID 27103661]; doxorubicin [PMID 12967636, 16438844, 16705698, 16843435, 17359293, 17673183 and 10 more]; ellagic acid [PMID 23554011]; erlotinib hydrochloride [PMID 29274334]; estrogen [PMID 17186241]; ethyl methanesulfonate [PMID 23649840]; farrerol [PMID 35833306]; flufenamic acid [PMID 27957685]; glycyrrhizinic acid [PMID 35844403]; graphite [PMID 25446327]; hexadecanoic acid [PMID 28073184]; hydralazine [PMID 17183730].
BAD is affected by hydroquinone [PMID 15452088]; imatinib methanesulfonate [PMID 12231544]; indometacin [PMID 18678619, 31916655]; iron(2+) sulfate (anhydrous) [PMID 33554279]; juglone [PMID 29992683, 31916655]; maneb [PMID 15824117]; melamine [PMID 22915474]; melatonin [PMID 18078454]; metformin [PMID 21388661, 33651899]; methyl methanesulfonate [PMID 23649840]; methylglyoxal [PMID 30447388]; methylmercury chloride [PMID 28001369]; microcystin-LR [PMID 26506538, 27352821]; mitomycin C [PMID 16186332]; momelotinib [PMID 27470402]; monodansylcadaverine [PMID 16170020]; niclosamide [PMID 25988281]; norfloxacin [PMID 32320760]; obeticholic acid [PMID 27939613]; ochratoxin A [PMID 19562491, 24755393]; okadaic acid [PMID 31926150]; omacetaxine mepesuccinate [PMID 31726078]; organometallic compound [PMID 17210701]; paclitaxel [PMID 10822281, 16413505]; paracetamol [PMID 25704631].
BAD is affected by paraquat [PMID 15824117, 18836921]; perfluorooctane-1-sulfonic acid [PMID 32790152, 37528559]; perfluorooctanoic acid [PMID 32790152, 37044272]; phenylephrine [PMID 31605733]; phorbol 13-acetate 12-myristate [PMID 25446327]; pinostrobin [PMID 37777166]; pirinixic acid [PMID 19710929]; poly(ethylene imine) [PMID 25988281]; propylparaben [PMID 24481588]; pterostilbene [PMID 31139082]; pyrethrins [PMID 35321623]; quercetin [PMID 12826665, 14688022, 14767529, 18455702, 20438634, 20658310 and 5 more]; raloxifene hydrochloride [PMID 12084714]; reactive oxygen species [PMID 25800948]; rotenone [PMID 15280438]; ruthenium atom [PMID 17210701]; ruthenium molecular entity [PMID 17210701]; sildenafil citrate [PMID 20884855]; simvastatin [PMID 12438947, 27734117]; sodium arsenite [PMID 10910055, 19429265, 19616567, 20830294, 31139082]; sodium fluoride [PMID 21708216]; sorafenib [PMID 18200035]; stilbenoid [PMID 18449500]; sulforaphane [PMID 31838189]; sulindac [PMID 12566304].
BAD is affected by sulindac sulfide [PMID 17409426, 18678619]; tacrolimus hydrate [PMID 15280438]; tamoxifen [PMID 17186241]; tert-butyl hydroperoxide [PMID 12419474, 15569404, 17419000]; tetrahydropalmatine [PMID 20109541]; thapsigargin [PMID 22378314]; thymoquinone [PMID 34173702]; titanium dioxide [PMID 19695317]; trichloroethene [PMID 15363585, 22751198]; tunicamycin [PMID 22378314]; valproic acid [PMID 17183730]; vanillic acid [PMID 33651899]; vemurafenib [PMID 27169980]; vorinostat [PMID 19643600, 19875160]; withaferin A [PMID 20438634]; wortmannin [PMID 15608143, 19596284]; zoledronic acid [PMID 19036117, 20349282].
BAD is in a complex with BCL2 [PMID 14634621, 14681455]; BCL2L1 [PMID 14634621, 14681455]; CA2; YWHAB [PMID 17604717]; YWHAE [PMID 17604717].